A lipid-related gene of Drosophila melanogaster (LIPID MAPS Proteome Database).

EC Number: 2.4.1.265
Catalytic Activity: Dolichyl beta-D-glucosyl phosphate + D-Glc- alpha-(1->3)-D-Man-alpha-(1->2)-D-Man-alpha-(1->2)-D-Man-alpha- (1->3)-[D-Man-alpha-(1->2)-D-Man-alpha-(1->3)-(D-Man-alpha-(1->2)- D-Man-alpha-(1->6))-D-Man-alpha-(1->6)]-D-Man-beta-(1->4)-D- GlcNAc-beta-(1->4)-D-GlcNAc-diphosphodolichol = D-Glc-alpha- (1->3)-D-Glc-alpha-(1->3)-D-Man-alpha-(1->2)-D-Man-alpha-(1->2)-D- Man-alpha-(1->3)-[D-Man-alpha-(1->2)-D-Man-alpha-(1->3)-(D-Man- alpha-(1->2)-D-Man-alpha-(1->6))-D-Man-alpha-(1->6)]-D-Man-beta- (1->4)-D-GlcNAc-beta-(1->4)-D-GlcNAc-diphosphodolichol + dolichyl phosphate.
Function: Adds the second glucose residue to the lipid-linked oligosaccharide precursor for N-linked glycosylation. Transfers glucose from dolichyl phosphate glucose (Dol-P-Glc) onto the lipid-linked oligosaccharide Glc(1)Man(9)GlcNAc(2)-PP-Dol (By similarity). {ECO:0000250}.
Pathway: Protein modification; protein glycosylation.
Similarity: Belongs to the ALG6/ALG8 glucosyltransferase family. {ECO:0000305}.
Subcellular Location: Endoplasmic reticulum membrane {ECO:0000250}; Multi-pass membrane protein {ECO:0000250}.
KEGG pathways: Metabolic pathways; N-Glycan biosynthesis
GO function: transferase activity, transferring hexosyl groups (IEA)
GO process: apical constriction involved in gastrulation (IMP); germ-band extension (IMP); protein glycosylation (IMP)
GO component: endoplasmic reticulum (IDA); endoplasmic reticulum membrane (IEA); integral component of membrane (IEA)
Domains: Glycosyl transferase, ALG6/ALG8

Name of this entry: xit, xiantuan (Drosophila melanogaster).